MNXR204621: reaction in the MetaNetX namespace

Reaction: 6-O-Desmethyldonepezil (MNXM1365466) [side 1] = 6-O-Desmethyldonepezil (MNXM1365466) [side 2]
Mass and charge balanced. Transport between compartments.
Compounds:
- 6-O-Desmethyldonepezil (MNXM1365466; chebi:185875), C23H27NO3, charge 0, SMILES COC1=CC2=C(C=C1O)C(=O)C(CC1CCN(CC3=CC=CC=C3)CC1)C2

The same reaction in each source database:
- VMH DNPZ_6DESte: 6-O-Desmethyldonepezil [cytosol] => 6-O-Desmethyldonepezil [extracellular]
- VMH DNPZ_6DEStepp: 6-O-Desmethyldonepezil [cytosol] => 6-O-Desmethyldonepezil [periplasm]
- VMH DNPZ_6DEStex: 6-O-Desmethyldonepezil [extracellular] => 6-O-Desmethyldonepezil [periplasm]
